Pathway: glycolysis
Organism: Mesoplasma florum (strain ATCC 33453 / NBRC 100688 / NCTC 11704 / L1) (Acholeplasma florum)

Class: Carbohydrate degradation

Sub-pathway: D-glyceraldehyde 3-phosphate and glycerone phosphate from D-glucose
Step 2 of 4: Glucose-6-phosphate isomerase, gene pgi (Mfl254), UniProt Q6F1L2, EC 5.3.1.9
  alpha-D-glucose 6-phosphate = beta-D-fructose 6-phosphate [RHEA:11816]
  Location: Cytoplasm
  Function: Catalyzes the reversible isomerization of glucose-6-phosphate to fructose-6-phosphate.
  Evidence for the pathway: by sequence model

Sub-pathway: pyruvate from D-glyceraldehyde 3-phosphate
Step 3 of 5: 2,3-bisphosphoglycerate-independent phosphoglycerate mutase, gene gpmI (Mfl502), UniProt Q6F0W3, EC 5.4.2.12
  (2R)-2-phosphoglycerate = (2R)-3-phosphoglycerate [RHEA:15901]
  Cofactors: Mn(2+)
  Function: Catalyzes the interconversion of 2-phosphoglycerate and 3-phosphoglycerate.
  Evidence for the pathway: by sequence model
Step 4 of 5: Enolase, gene eno (Mfl468), UniProt Q6F0Z7, EC 4.2.1.11
  (2R)-2-phosphoglycerate = phosphoenolpyruvate + H2O [RHEA:10164]
  Cofactors: Mg(2+)
  Location: Cytoplasm. Secreted. Cell surface
  Evidence for the pathway: by sequence model
